Tricarboxylic acid cycle in Klebsiella pneumoniae subsp. pneumoniae (strain ATCC 700721 / MGH 78578)

Class: Carbohydrate metabolism

Sub-pathway: succinate from succinyl-CoA (ligase route)
Step 1 of 1: Succinate--CoA ligase [ADP-forming] subunit beta, gene sucC (KPN78578_07160), UniProt A6T6F6, EC 6.2.1.5
  succinyl-CoA + ADP + phosphate => succinate + ATP + CoA [RHEA:17661]
  succinyl-CoA + GDP + phosphate => GTP + succinate + CoA [RHEA:22120]
  Cofactors: Mg(2+)
  Function: Succinyl-CoA synthetase functions in the citric acid cycle (TCA), coupling the hydrolysis of succinyl-CoA to the synthesis of either ATP or GTP and thus represents the only step of substrate-level phosphorylation in the TCA. The beta subunit provides nucleotide specificity of the enzyme and binds the substrate succinate, while the binding sites for coenzyme A and phosphate are found in the alpha subunit.
  Evidence for the pathway: by sequence model
